bacillaene polyketide synthase PksR/BaeR
KEGG ortholog K13615
Symbol: pksR, baeR

[Functional classification]
  KEGG Orthology (KO) > Brite Hierarchies > Protein families: metabolism > Lipid biosynthesis proteins
  KEGG Orthology (KO) > Brite Hierarchies > Protein families: metabolism > Polyketide biosynthesis proteins
  Lipid biosynthesis proteins > Polyketide synthase > Modular PKS
  Polyketide biosynthesis proteins > Polyketide synthase (PKS) > Modular type I PKS > trans-AT PKS > Bacillanene hybrid PKS-NRPS

[Genes in model organisms]
  Bacillus subtilis subsp. subtilis 168: pksR

[Cross-references]
  COG: COG3321 COG3319 COG0236

[References]
  Butcher RA et al. The identification of bacillaene, the product of the PksX megacomplex in Bacillus subtilis. Proc Natl Acad Sci U S A 104:1506-9 (2007) PMID:17234808
  Chen XH et al. Structural and functional characterization of three polyketide synthase gene clusters in Bacillus amyloliquefaciens FZB 42. J Bacteriol 188:4024-36 (2006) PMID:16707694
